RPP21 (Homo sapiens): relations recorded in Comparative Toxicogenomics Database
Gene-to-gene relations here were derived automatically, often by joining two papers through a shared chemical. They need not mean that one gene acts on the other.

RPP21 is affected by 2-palmitoylglycerol [PMID 37199045]; 4,4'-sulfonyldiphenol [PMID 31601247]; 5-azacytidine [PMID 20823114]; CGP 52608 [PMID 28238834]; T-2 toxin [PMID 34581912]; benzo[a]pyrene [PMID 27901495]; bisphenol A [PMID 21786754, 30903817]; copper(II) sulfate [PMID 19549813]; cyclosporin A [PMID 20106945, 25562108]; hydralazine [PMID 17183730]; methylmercury chloride [PMID 34089799]; metolachlor [PMID 34516295]; temozolomide [PMID 31758290]; valproic acid [PMID 17183730, 25979313]; xylitol [PMID 32275922].
RPP21 is in a complex with RORA.